Organism: Syntrophomonas wolfei subsp. wolfei (strain DSM 2245B / Goettingen)

Sub-pathway: GMP from XMP (L-Gln route)
Step 1 of 1: GMP synthase [glutamine-hydrolyzing], gene guaA (Swol_1784), UniProt Q0AW22, EC 6.3.5.2
  XMP + L-glutamine + ATP + H2O = GMP + L-glutamate + AMP + diphosphate + 2 H(+) [RHEA:11680]
  Function: Catalyzes the synthesis of GMP from XMP.
  Evidence for the pathway: by sequence model

Pathway: GMP biosynthesis (purine metabolism) in Syntrophomonas wolfei subsp. wolfei (strain DSM 2245B / Goettingen).
